Organism: Rickettsia felis (strain ATCC VR-1525 / URRWXCal2) (Rickettsia azadi)

Sub-pathway: UDP from UMP (UMPK route)
Step 1 of 1: Uridylate kinase, gene pyrH (RF_1126), UniProt Q4UKF4, EC 2.7.4.22
  UMP + ATP = UDP + ADP [RHEA:24400]
  Regulation: Inhibited by UTP.
  Location: Cytoplasm
  Function: Catalyzes the reversible phosphorylation of UMP to UDP.
  Evidence for the pathway: by sequence model

Sub-pathway: CTP from UDP
Step 2 of 2: CTP synthase, gene pyrG (RF_0593), UniProt Q4ULX9, EC 6.3.4.2
  UTP + L-glutamine + ATP + H2O = CTP + L-glutamate + ADP + phosphate + 2 H(+) [RHEA:26426]
  L-glutamine + H2O = L-glutamate + NH4(+) [RHEA:15889]
  UTP + NH4(+) + ATP = CTP + ADP + phosphate + 2 H(+) [RHEA:16597]
  Regulation: Allosterically activated by GTP, when glutamine is the substrate; GTP has no effect on the reaction when ammonia is the substrate. The allosteric effector GTP functions by stabilizing the protein conformation that binds the tetrahedral intermediate(s) formed during glutamine hydrolysis. Inhibited by the product CTP, via allosteric rather than competitive inhibition.
  Evidence for the pathway: by sequence model

Pathway: CTP biosynthesis via de novo pathway (pyrimidine metabolism) in Rickettsia felis (strain ATCC VR-1525 / URRWXCal2) (Rickettsia azadi).
